Pathway figure: Brazilian Biomes as Promising Resources of Rhodotorula Yeasts for the Biotechnological Production of Carotenoids
Paper: Brazilian Biomes as Promising Resources of Rhodotorula Yeasts for the Biotechnological Production of Carotenoids. David Cristian Rodrigues Lucas, et al. Chem Biodivers. 2025 Jun 16;22(10). PMC12533801, F2

Caption: Biosynthetic pathway of the carotenoid production in yeasts
